Automatic matches of the figure's words to Homo sapiens gene names (unchecked): PARP1, NOX3, RAC1, MAPK9, PARP16, DUOX1, PARP2, PARP4, PARP3, CASP12, CASP7, PRKD3, CASP10, GAPDH, PARP10, TNKS, PARP14, MAPK10, NOS3, NCF1, MAPK8, NCF2, PIK3CB, NOX5, AKT2, PARP6, PARP9, PRKCE, PRKCG, PRKCH, PRKCZ, PRKCQ, PARP15, TIPARP, CASP9, PRKCA, PRKCD, PIK3R3, CASP14, CYBB, NOX1, PARP8, TNKS2, PIK3CA, PIK3R6, PRKCI, NCF4, PIK3CD, CASP8, PRKCB, DUOX2, CYBA, PARP12, PIK3R5, PIK3R4, CASP6, CASP5, CASP2, AKT1, PARP11, NOX4, PIK3CG, CASP3, CASP4, CASP1, AKT3

Caption: Reactive oxygen species (ROS) induced damage in diabetic endothelial cells. Reactive oxygen species-induced DNA strand breaks induce upregulation of poly(ADP ribose) polymerase (PARP) that in turn inhibits glyceraldehyde phosphate dehydrogenase (GAPDH). The resulting glucose by-products provide substrates for both advanced glycation end product (AGE) formation and for the diacylglycerol (DAG)/protein kinase C (PKC) pathway. AGE receptors activate intracellular signalling cascades leading to apoptosis through inhibition of PI3K/Akt/eNOS signalling and activation of the NF-κB and c-Jun NH2-terminal kinase (JNK) pathways as well as NADPH oxidase-dependent ROS generation.
Paper: Diabetes and vessel wall remodelling: from mechanistic insights to regenerative therapies. Gaia Spinetti, et al. Cardiovasc Res. ;78(2):265-273. PMC2821012, Figure 2
Pathway figure: Reactive oxygen species (ROS) induced damage in diabetic endothelial cells
